Reaction: 2-Methyl-6-solanyl-1,4-benzoquinol (MNXM1091712) + H2O (WATER) = 3-Nonaprenyl-4-hydroxybenzoate (MNXM1091859)
Not balanced or not checked.
Compounds:
- 2-Methyl-6-solanyl-1,4-benzoquinol (MNXM1091712; biggM:2m6solbzq)
- H2O (WATER; mnx:WATER), H2O, charge 0, SMILES [H]O[H]
- 3-Nonaprenyl-4-hydroxybenzoate (MNXM1091859; biggM:3nphb)

The same reaction in each source database:
- BiGG: H2O H2O + 2-Methyl-6-solanyl-1,4-benzoquinol = 3-Nonaprenyl-4-hydroxybenzoate

Names: Plastoquinone biosynthesis 1

Source identifiers: BiGG PQBS1
MetaNetX MNXR162313
